Possible Homo sapiens genes, matched automatically to the figure's text: CDH9, CDH10, CDH16, CDH2, CDH5, CDH6, CDH7, MET, CDH13, CDH15, CDH11, CDH12, CDH20, CDH19, CDH3, CDH4, CDH8, CDH18, CDH24, CDH22, CDH17, CDH1

Caption: Differences established during gastrulation through the EMT and MET processes. At the end of gastrulation the distinct germ layers will be able to regulate and control, in a different way, the cellular processes such as proliferation, differentiation, migration, and invasion.
Paper: Cancer as an Embryological Phenomenon and Its Developmental Pathways: A Hypothesis regarding the Contribution of the Noncanonical Wnt Pathway. Jaime Cofre, et al. ScientificWorldJournal. 2019;2019:4714781. PMC6421044, F1
Pathway figure: Differences established during gastrulation through the EMT and MET processes
